MNXR105877: Y+LAT2 Utilized transport

Reaction: L-proline [side 1] + Na(+) [side 1] + L-citrulline [side 2] = L-proline [side 2] + Na(+) [side 2] + L-citrulline [side 1]
Mass and charge balanced. Transport between compartments.
Compounds:
- L-proline (MNXM114; chebi:60039), C5H9NO2, charge 0, SMILES O=C([O-])[C@@H]1CCC[NH2+]1
- Na(+) (MNXM27; chebi:29101), Na, charge 1, SMILES [Na+]
- L-citrulline (MNXM732471; chebi:57743), C6H13N3O3, charge 0, SMILES NC(=O)NCCC[C@H]([NH3+])C(=O)[O-]

The same reaction in each source database:
- BiGG r1966 (Y+LAT2 Utilized transport): Sodium [cytosol] + L-Proline [cytosol] + L-Citrulline [extracellular] = L-Citrulline [cytosol] + Sodium [extracellular] + L-Proline [extracellular]
